Regulon: SACE_6121 regulon
Organism: Saccharopolyspora erythraea NRRL 2338
Source: RegPrecise 3
Regulator type: Transcription factor
Size: 2 genes in 1 operons
Method: comparative genomics reconstruction; positions are relative to the first gene's start codon
Biological process: Multidrug efflux
Regulator family: GntR/Others
Regulator locus tag: SACE_6121
Regulog: SACE_6121 - Frankineae/Propionibacterineae/Pseudonocardiaceae

Regulated operons:
Operon SACE_6121-SCO3813
  Site: TGGTGCTAATGTCGATAGCACCA at -34 (score 5.5)
  SACE_6121: Transcriptional regulator, GntR family
  SCO3813 (SACE_6120): putative membrane protein
